Transport, Golgi Apparatus in Plasmodium berghei
Subsystem of iAM_Pb448, a genome-scale metabolic model of Plasmodium berghei. It holds 3 reactions.
The model file names no subsystems; reactions are grouped by the subsystem or pathway that their identifiers have in BiGG, VMH, KEGG or MetaCyc, so a group may be only a fragment of its pathway.

reaction | equation | compartment | EC | gene rule | PMID
H2Otg: H2O transport, Golgi apparatus | H2O [cytosol] <=> H2O [golgi apparatus] | several | - | - | -
CHOLPtg: Choline phosphate intracellular transport | Choline phosphate [cytosol] <=> Choline phosphate [golgi apparatus] | several | - | - | -
Htg: Proton transport, Golgi | H+ [golgi apparatus] <=> H+ [cytosol] | several | - | - | -